Biotin biosynthesis in Christiangramia forsetii (strain DSM 17595 / CGMCC 1.15422 / KT0803) (Gramella forsetii)

Class: Cofactor biosynthesis

Sub-pathway: biotin from 7,8-diaminononanoate
Step 1 of 2: ATP-dependent dethiobiotin synthetase BioD, gene bioD (GFO_3562), UniProt A0M7A5, EC 6.3.3.3
  (7R,8S)-7,8-diammoniononanoate + CO2 + ATP = (4R,5S)-dethiobiotin + ADP + phosphate + 3 H(+) [RHEA:15805]
  Cofactors: Mg(2+)
  Location: Cytoplasm
  Function: Catalyzes a mechanistically unusual reaction, the ATP-dependent insertion of CO2 between the N7 and N8 nitrogen atoms of 7,8-diaminopelargonic acid (DAPA, also called 7,8-diammoniononanoate) to form a ureido ring.
  Evidence for the pathway: by sequence model
Step 2 of 2: Biotin synthase, gene bioB (GFO_3566), UniProt A0M7A9, EC 2.8.1.6
  (4R,5S)-dethiobiotin + (sulfur carrier)-SH + 2 reduced [2Fe-2S]-[ferredoxin] + 2 S-adenosyl-L-methionine = (sulfur carrier)-H + biotin + 2 5'-deoxyadenosine + 2 L-methionine + 2 oxidized [2Fe-2S]-[ferredoxin] [RHEA:22060]
  Cofactors: [4Fe-4S] cluster, [2Fe-2S] cluster
  Evidence for the pathway: by sequence model
